MNXR172306: Delta(7)-sterol 5(6)-desaturase

Reaction: 2 Ferricytochrome b5 (MNXM726599) + 7-dehydrocholesterol (MNXM730454) + 2 H2O (WATER) = 2 Ferrocytochrome b5 (MNXM726618) + O2 (MNXM735438) + lathosterol (MNXM810)
Not balanced or not checked.
Compounds:
- Ferricytochrome b5 (MNXM726599; sabiorkM:2207)
- 7-dehydrocholesterol (MNXM730454; chebi:17759), C27H44O, charge 0, SMILES CC(C)CCC[C@@H](C)[C@H]1CC[C@H]2C3=CC=C4C[C@@H](O)CC[C@]4(C)[C@H]3CC[C@]12C
- H2O (WATER; mnx:WATER), H2O, charge 0, SMILES [H]O[H]
- Ferrocytochrome b5 (MNXM726618; sabiorkM:2210)
- O2 (MNXM735438; chebi:15379), O2, charge 0, SMILES O=O
- lathosterol (MNXM810; chebi:17168), C27H46O, charge 0, SMILES CC(C)CCC[C@@H](C)[C@H]1CC[C@H]2C3=CC[C@H]4C[C@@H](O)CC[C@]4(C)[C@H]3CC[C@]12C
EC numbers: 1.14.19.20 (Delta(7)-sterol 5(6)-desaturase)

The same reaction in each source database:
- SABIO-RK 14442: 2 H+ + O2 + 2 Ferrocytochrome b5 + 5alpha-Cholest-7-en-3beta-ol = 2 H2O + 2 Ferricytochrome b5 + Cholesta-5,7-dien-3beta-ol
